Rhbdd3 (MGI:MGI:2444684)
GO-CAM causal activity model. Organism: Mus musculus.

Annotated activities:
- Rhbdd3 acts causally upstream of or within regulation of acute inflammatory response [mutant phenotype: PMID 23610400]
- Rhbdd3 acts causally upstream of or within MAPK cascade [direct assay: PMID 23610400]
- Rhbdd3 acts causally upstream of or within liver development [mutant phenotype: PMID 23610400]
- Rhbdd3 acts causally upstream of or within regulation of protein secretion [mutant phenotype: PMID 23610400]
- Rhbdd3 acts causally upstream of or within positive regulation of protein catabolic process [direct assay: PMID 23610400]
- Rhbdd3 acts causally upstream of or within negative regulation of natural killer cell activation [mutant phenotype: PMID 23610400]
- Rhbdd3 acts causally upstream of or within response to xenobiotic stimulus [mutant phenotype: PMID 23610400]
- Rhbdd3 has protein binding; input Tyrobp [physical interaction: PMID 23610400]